ENA6 Scer transmembrane sodium ion transporter
Organism: Saccharomyces cerevisiae S288C
Type: Gene Ontology causal activity model
Gene products: S000130715

Activities:
1. P-type ion transporter activity, enabled by S000130715 [PMID 19519766]
   occurs in: cellular_component [GO_REF:0000015]
   part of: sodium ion transmembrane transport [PMID 19519766]